Reaction: MobA-M1-M2 (MNXM1137198) + TorD (MNXM1137205) = Enzyme-ligand complex (MNXM162296)
Not balanced or not checked.
Compounds:
- MobA-M1-M2 (MNXM1137198; sabiorkM:31438)
- TorD (MNXM1137205; sabiorkM:31445)
- Enzyme-ligand complex (MNXM162296; sabiorkM:29030)

The same reaction in each source database:
- SABIO-RK: MobA-M1-M2 + TorD = Enzyme-ligand complex

Names: molybdenum cofactor guanylyltransferase
EC numbers: 2.7.7.77 (molybdenum cofactor guanylyltransferase)
Source identifiers: SABIO-RK 15335
MetaNetX MNXR194795
